Pathway: thiamine diphosphate biosynthesis
Organism: Clostridioides difficile (strain 630) (Peptoclostridium difficile)

Class: Cofactor biosynthesis

Member: Phosphomethylpyrimidine synthase, gene thiC (CD630_17020), UniProt Q186R0, EC 4.1.99.17
  5-amino-1-(5-phospho-beta-D-ribosyl)imidazole + S-adenosyl-L-methionine = 4-amino-2-methyl-5-(phosphooxymethyl)pyrimidine + CO + 5'-deoxyadenosine + formate + L-methionine + 3 H(+) [RHEA:24840]
  Cofactors: [4Fe-4S] cluster
  Evidence for the pathway: by sequence model
Member: Thiazole synthase, gene thiG (CD630_17040), UniProt Q186R1, EC 2.8.1.10
  [ThiS sulfur-carrier protein]-C-terminal-Gly-aminoethanethioate + 2-iminoacetate + 1-deoxy-D-xylulose 5-phosphate = [ThiS sulfur-carrier protein]-C-terminal Gly-Gly + 2-[(2R,5Z)-2-carboxy-4-methylthiazol-5(2H)-ylidene]ethyl phosphate + 2 H2O + H(+) [RHEA:26297]
  Location: Cytoplasm
  Evidence for the pathway: by sequence model
Member: Probable tRNA sulfurtransferase, gene thiI (CD630_07540), UniProt Q189U8, EC 2.8.1.4
  [ThiI sulfur-carrier protein]-S-sulfanyl-L-cysteine + a uridine in tRNA + 2 reduced [2Fe-2S]-[ferredoxin] + ATP + H(+) = [ThiI sulfur-carrier protein]-L-cysteine + a 4-thiouridine in tRNA + 2 oxidized [2Fe-2S]-[ferredoxin] + AMP + diphosphate [RHEA:24176]
  [ThiS sulfur-carrier protein]-C-terminal Gly-Gly-AMP + S-sulfanyl-L-cysteinyl-[cysteine desulfurase] + AH2 = [ThiS sulfur-carrier protein]-C-terminal-Gly-aminoethanethioate + L-cysteinyl-[cysteine desulfurase] + A + AMP + 2 H(+) [RHEA:43340]
  Location: Cytoplasm
  Function: Catalyzes the ATP-dependent transfer of a sulfur to tRNA to produce 4-thiouridine in position 8 of tRNAs, which functions as a near-UV photosensor. Also catalyzes the transfer of sulfur to the sulfur carrier protein ThiS, forming ThiS-thiocarboxylate. This is a step in the synthesis of thiazole, in the thiamine biosynthesis pathway. The sulfur is donated as persulfide by IscS.
  Evidence for the pathway: by sequence model

Sub-pathway: 4-methyl-5-(2-phosphoethyl)-thiazole from 5-(2-hydroxyethyl)-4-methylthiazole
Step 1 of 1: Hydroxyethylthiazole kinase, gene thiM (CD630_16000), UniProt Q186F4, EC 2.7.1.50
  5-(2-hydroxyethyl)-4-methylthiazole + ATP = 4-methyl-5-(2-phosphooxyethyl)-thiazole + ADP + H(+) [RHEA:24212]
  Cofactors: Mg(2+)
  Evidence for the pathway: by sequence model

Sub-pathway: thiamine phosphate from 4-amino-2-methyl-5-diphosphomethylpyrimidine and 4-methyl-5-(2-phosphoethyl)-thiazole
Step 1 of 1: Thiamine-phosphate synthase, gene thiE (CD630_16010), UniProt Q186F8, EC 2.5.1.3
  2-[(2R,5Z)-2-carboxy-4-methylthiazol-5(2H)-ylidene]ethyl phosphate + 4-amino-2-methyl-5-(diphosphooxymethyl)pyrimidine + 2 H(+) = thiamine phosphate + CO2 + diphosphate [RHEA:47844]
  2-(2-carboxy-4-methylthiazol-5-yl)ethyl phosphate + 4-amino-2-methyl-5-(diphosphooxymethyl)pyrimidine + 2 H(+) = thiamine phosphate + CO2 + diphosphate [RHEA:47848]
  4-methyl-5-(2-phosphooxyethyl)-thiazole + 4-amino-2-methyl-5-(diphosphooxymethyl)pyrimidine + H(+) = thiamine phosphate + diphosphate [RHEA:22328]
  Cofactors: Mg(2+)
  Function: Condenses 4-methyl-5-(beta-hydroxyethyl)thiazole monophosphate (THZ-P) and 2-methyl-4-amino-5-hydroxymethyl pyrimidine pyrophosphate (HMP-PP) to form thiamine monophosphate (TMP).
  Evidence for the pathway: by sequence model
